Organism: Saccharomyces cerevisiae S288C
Source: Gene Ontology annotations (SGD)

Targets (1):
- PDA1 (S000000980), pyruvate dehydrogenase (acetyl-transferring) subunit E1 alpha: target of [pyruvate dehydrogenase (acetyl-transferring)]-phosphatase activity, mutant phenotype, PMID 18180296; target of [pyruvate dehydrogenase (acetyl-transferring)]-phosphatase activity, direct assay, PMID 28539364

Protein: PTC6
Regulator gene: S000002133, type 2C protein phosphatase PTC6
